# The Autotransporter-1 (AT-1) Family (TC 1.B.12)

Transporter Classification Database family. Class 1: Channels/Pores; subclass 1.B: β-Barrel Porins. Superfamily: Outer Membrane Pore-forming Protein I (OMPP-I) Superfamily.

Pathogenic Gram-negative bacteria produce a diversity (over 700 sequenced autotransporters) of virulence factors which cross the cytoplasmic membrane via the Sec (general secretory) pathway (TC #3.A.5), and following cleavage of their N-terminal targetting sequence, they thereby enter the periplasm of the Gram-negative bacterial cell envelope (Benjelloun-Touimi et al., 1995; Finn et al., 1995; Jose et al., 1995; Suzuki et al., 1995). The C-terminal 250-300 amino acyl residues of proteins known as 'autotransporters' fold and insert into the outer membrane to give rise to β-barrel structures with 12 transmembrane β-strands (TMSs) (Loveless et al., 1997; Maurer et al., 1999; Oomen et al., 2004).

Secretion of autotransporters from several organisms requires the outer membrane assembly factor YaeT (Jain and Goldberg, 2007). This structure may form an oligomeric (8-10 mer) pore through which the N-terminal virulence factor is transported to the extracellular milieu (Guyer et al., 2000; Veiga et al., 2002). Alternatively, the unfolded protein may pass through the β-barrel of the monomer, or another export complex such as the OmpIP (TC #1.B.33) system may export the passenger domain (Skillman et al., 2005; Bernstein, 2007). Pore formation in lipid bilayers by several of these autotransporter (AT) domains, e.g., that in BrkA (TC #1.B.12.2.3) and EspP of E. coli (TC #1.B.12.4.3), has been demonstrated (Shannon and Fernandez, 1999; Skillman et al., 2005). Following its export, the precursor virulence factor is usually (but not always) proteolytically digested to release a soluble protein that can promote virulence (St. Geme et al., 2000).

Following translocation, the passenger domains of some autotransporters are cleaved by an unknown mechanism. The passenger domain of the Escherichia coli O157:H7 autotransporter EspP is released in an autoproteolytic reaction. After purification, the uncleaved EspP precursor undergoes proteolytic processing in vitro (Dautin et al., 2007). An analysis of protein topology together with mutational studies strongly suggested that the reaction occurs inside the β-barrel and that two conserved residues, an aspartate within the β-domain (Asp(1120)) and an asparagine (Asn(1023)) at the P1 position of the cleavage junction, are essential for passenger domain cleavage. These residues are also essential for the proteolytic processing of two distantly related autotransporters. Asp and Asn probably form catalytic dyad that mediates self-cleavage through the cyclization of the asparagine. A similar mechanism has been proposed for the maturation of eukaryotic viral capsids.

The 3-D x-ray crystallography structure of the translocator domain of the autotransporter, NalP, of Neisseria meningitidis has been solved (Oomen et al., 2004). The 12-stranded β-barrel shows a central hydrophilic pore of 10 x 12.5 Å that is filled by an N-terminal α-helix. This domain has pore activity in vivo and in vitro. Oomen et al. (2004) propose that the unfolded passenger domain is transported through the hydrophilic channel in the β-barrel. They suggest alternatively that Omp85, required for outer membrane protein insertion, may play a role.

Recent structural data suggest that the diameter of the beta-barrel pore may not be sufficient to allow the passage of partly folded structures. Sauri et al., (2009) used a stalled translocation intermediate of the autotransporter, Hbp, to identify components involved in insertion and translocation of the protein across the outer membrane. At this intermediate stage the beta-domain was not inserted and folded as an integral beta-barrel in the outer membrane whereas part of the passenger was surface exposed. The intermediate copurified with the periplasmic chaperone SurA and subunits of the Bam (Omp85) complex that catalyze the insertion and assembly of outer membrane proteins (1.B.33). A critical role for this general machinery in the translocation of autotransporters across the outer membrane seems reasonable.

Ieva and Bernstein (2009) showed that the insertion of a small linker into the passenger domain of the E. coli autotransporter EspP (1.B.12.4.3) effectively creates a translocation intermediate by transiently stalling translocation near the site of insertion. Residues adjacent to the stall point interact with BamA, a component of a heterooligomeric complex (Bam complex) that catalyzes OM protein assembly (1.A.33). Residues closer to the EspP N terminus interact with the periplasmic chaperones SurA and Skp. The EspP-BamA interaction was short-lived and could be detected only when passenger domain translocation was stalled. Molecular chaperones may thus prevent misfolding of the passenger domain before its secretion, and the Bam complex may catalyze both the integration of the beta domain into the OM and the translocation of the passenger domain across the OM in a C- to N-terminal direction.

The crystal structure of the autotransporter, Hbp (Tsh) of E. coli (TC #1.B.12.4.2), has been solved at 2.2 Å resolution. The hemoglobin proteases passenger domain proved to have the largest parallel α-helical structure yet solved (Otto et al., 2005). This structure is not likely to be applicable to all passenger domains of AT family members since these may possess any of a variety of functions.

Although the C-terminal autotransporter (AT) domains are all homologous, they are extremely diverse in sequence. Moreover, the N-terminal virulence factor domains are not all homologous. These various protein domains can (1) catalyze proteolysis, (2) serve as adhesins, (3) mediate actin-promoted bacterial motility or (4) serve as cytotoxins to animal cells. The intact protein, prior to processing, can vary in size between 418 amino acyl residues and 3705 residues. A few proteins appear to consist only of the AT domain. Such proteins might reasonably transport non-covalently linked proteins. A lack of specificity for the protein transported has been demonstrated for some autotransporters (Lattemann et al., 2000). Some unlinked autotransporters have been predicted to consist of 19 rather than 12 β-stranded barrels (Henderson et al., 2000).

The β-subunit of Flu (TC #1.B.12.1.3) (the AT domain) has been shown to transport the α-subunit (obtained by processing the intact Flu protein). The β-subunit can be used to display many foreign antigens, including whole protein domains, on the bacterial cell surface. This antigen expression system can be used in a wide range of proteobacteria. (Henderson et al., 1997). The EspP (TC# 1.B.12.4.3) β-domain and an embedded polypeptide segment appear to be integrated into the outer membrane as a single pre-formed unit (Ieva et al., 2008). At least some outer membrane proteins probably acquire tertiary structure prior to their membrane integration.

Autotransporters from a wide variety of rod-shaped pathogens, including IcsA and SepA of Shigella flexneri, AIDA-I of diffusely adherent Escherichia coli, and BrkA of Bordetella pertussis, are localized to the bacterial pole (Jain et al., 2006). Restriction of autotransporters to the pole is dependent on the presence of a complete lipopolysaccharide (LPS), consistent with known effects of LPS composition on membrane fluidity. Newly synthesized and secreted BrkA is polar even in the presence of truncated LPS, and all autotransporters examined are polar in the cytoplasm prior to secretion. Autotransporter secretion probably occurrs at the poles of rod-shaped gram-negative organisms. Moreover, NalP, an autotransporter of spherically shaped Neisseria meningitidis, contains the molecular information to localize to the pole of Escherichia coli. In N. meningitidis, NalP is secreted at distinct sites around the cell (Jain et al., 2006).

Adhesins of Campylobacter (1.B.12.10.1) contain repeat sequences that are homologous to repeat sequences in AT2 proteins and the toxins of TC# 1.C.11.1.4, 1.C.57.3.4 and 1.C.75.1.1, members of the RTX superfamily, as well as other toxins in these families, and TolA (2.C.1.2.1). These repeat sequences probably mediate protein-protein interacts and comprise parts of toxins.

The generalized transport reaction catalyzed by AT domains is:

Protein virulence factor (periplasm) → protein virulence factor (external milieu).